Pathway: S-adenosyl-L-methionine biosynthesis
Organism: Cupriavidus metallidurans (strain ATCC 43123 / DSM 2839 / NBRC 102507 / CH34) (Ralstonia metallidurans)

Class: Amino-acid biosynthesis

Sub-pathway: S-adenosyl-L-methionine from L-methionine
Step 1 of 1: S-adenosylmethionine synthase, gene metK (Rmet_0156), UniProt Q1LS34, EC 2.5.1.6
  L-methionine + ATP + H2O = S-adenosyl-L-methionine + phosphate + diphosphate [RHEA:21080]
  Cofactors: Mg(2+), K(+)
  Location: Cytoplasm
  Function: Catalyzes the formation of S-adenosylmethionine (AdoMet) from methionine and ATP. The overall synthetic reaction is composed of two sequential steps, AdoMet formation and the subsequent tripolyphosphate hydrolysis which occurs prior to release of AdoMet from the enzyme.
  Evidence for the pathway: by sequence model
